# COVID-19 Causal Network (part 3 of 6)
Organism: Homo sapiens
SIGNOR pathway: SIGNOR-CCNView

Causal relations, from stimulus to outcome:
1. G3BP1 down-regulates the activity of DDX58 by binding.
  Evidence (PMID 30804210; Homo sapiens, HEK-293T cell): G3BP1 binds RIG-I and that this interaction involves the C-terminal RGG domain of G3BP1, G3BP1 significantly enhances RIG-I-induced ifn-b mRNA synthesis.
2. G3BP1 up-regulates Stress_granules (phenotype) (indirect).
  Evidence (PMID 23279204; Homo sapiens, HEK-293T cell): G3BP1 and G3BP2 form homo‐ and hetero‐multimers to induce SGs
  Evidence (PMID 25520508; Homo sapiens): Ras-GTPase-activating protein (SH3 domain) binding protein 1 (G3BP1) is a stress granule-resident protein that nucleates stress granule assembly and is also inactivated or coopted by many viruses to promote productive infection
3. G3BP1 up-regulates the activity of G3BP2 by binding.
  Evidence (PMID 23279204; Homo sapiens, HEK-293 cell): Ras-GTPase-activating protein SH3 domain-binding protein 1 (G3BP1) is a component of SGs that initiates the assembly of SGs by forming a multimer. In this study, we examined the role of G3BP2, a close relative of G3BP1, in SG formation. Although single knockdown of either G3BP1 or G3BP2 in 293T cells partially reduced the number of SG-positive cells induced by arsenite, the knockdowns of both genes significantly reduced the number. G3BP2 formed a homo-multimer and a hetero-multimer with G3BP1. Moreover, like G3BP1, the overexpression of G3BP2 induced SGs even without stress stimuli.
4. IKBKE (Inhibitor of nuclear factor kappa-B kinase subunit epsilon) up-regulates the activity of NfKb-p65/p50 (complex) by phosphorylation.
  Evidence (PMID 15489227; Homo sapiens): Constitutive and interleukin-1-inducible Phosphorylation of p65 NF-{kappa}B at Serine 536 Is Mediated by Multiple Protein Kinases Including I{kappa}B Kinase (IKK)-{alpha}, IKK{beta}, IKK{epsilon}, TRAF Family Member-Associated (TANK)-binding Kinase 1 (TBK1). Overexpressed ikkepsilon and tbk1 phosphorylate ser-536 in vivo and in vitro.
5. IKBKE up-regulates the activity of IRF3 by phosphorylation at Ser386 (ARVGGASsLENTVDL), Thr404 (NSHPLSLtSDQYKAY), Ser398 (VDLHISNsHPLSLTS), Ser402 (ISNSHPLsLTSDQYK), Ser385 (MARVGGAsSLENTVD), Ser396 (NTVDLHIsNSHPLSL), Ser405 (SHPLSLTsDQYKAYL).
  Evidence (PMID 18440553; in vitro): Virus-induced phosphoactivation of irf-3, thought to be mediated directly or indirectly by ikk? And/or tbk1 occurs in the c-terminal region of irf-3 at seven ser/thr residues, 385sslentvdlhisnshplslts405 (fig. 1a).Within This region, irf-3 has two phosphorylation sites: site 1 includes ser385 and ser386, whereas site 2 includes ser396, ser398, ser402, ser405, and thr404.
  Evidence (PMID 18440553; in vitro): Virus-induced phosphoactivation of irf-3, thought to be mediated directly or indirectly by ikkepsilon And/or tbk1 occurs in the c-terminal region of irf-3 at seven ser/thr residues, 385sslentvdlhisnshplslts405 (fig. 1a).Within This region, irf-3 has two phosphorylation sites: site 1 includes ser385 and ser386, whereas site 2 includes ser396, ser398, ser402, ser405, and thr404.
6. IKBKE up-regulates the activity of IKBKE by phosphorylation at Thr501 (ELRSRLRtLAEVLSR).
  Evidence (PMID 24882218; Homo sapiens, A-549 cell): As previously reported, IKKε underwent rapid activation by auto-phosphorylation on T501 upon IFNβ treatment of control A549 cells, which was impaired by TRIM6si (Figure 4D)
7. IKBKE up-regulates the activity of TBK1 by binding.
  Evidence (PMID 24622840; Homo sapiens): STING recruits TBK1 and IKKε and forms the TBK1-IKKε complex via the association with TRAF3. The TBK1 complex induces the phosphorylation, dimerization, and nuclear translocation of IRF3.
8. IKBKE destabilizes NFKBIA by phosphorylation at Ser36 (RHDSGLDsMKDEEYE).
  Evidence (PMID 20717897; Homo sapiens, macrophage): The activated ikk complex then phosphorylates ikbalfa (an inhibitor of nf-kb) thereby targeting it for ubiquitination and proteasomal degradation.
  Evidence (PMID 11815618): Nuclear factor-kappaB activation depends on phosphorylation and degradation of its inhibitor protein, IkapapB.  TBK-1 and IKK-i phosphorylate Ser36 of IkappaBalpha.
9. IRF3 (Interferon regulatory factor 3) increases the expression of Interferon-type-I (protein family) by transcriptional regulation (indirect).
  Evidence (PMID 20610653; Mus musculus): Type 1 IFNs are induced in a cell type-specific manner through Toll-like receptor and RIG-I-like receptor pathways, both of which activate interferon regulatory factors (IRFs) and nuclear factor _B (NF-_B) transcription factors.
10. IRF3 increases the expression of IL6 by transcriptional regulation.
  Evidence (PMID 27337441; Mus musculus, macrophage): Recent reports show that in mice the microbiome, comprising commensal microorganisms that colonize body surfaces, promotes a partial and low-grade M1-like phenotype in macrophages throughout the body, including those in lymphoid organs (119, 120). This M1-like priming of macrophages induces chromatin remodeling with increased H3K4me3 marks at Ifnb, Il6, and Tnf promoters, which is associated with increased binding of NF-κB p65, IRF3, and Pol II upon cell stimulation
11. IRF3 up-regulates Immune_response (phenotype) (indirect).
  Evidence (PMID 12692549; Homo sapiens): The transcription factors interferon regulatory factor 3 (IRF3) and NF-B are required for the expression of many genes involved in the innate immune response.
12. CASP8 (Caspase-8) up-regulates the activity of CYCS (indirect).
  Evidence (PMID 10364179; Homo sapiens, JURKAT cell; Translocation from Mitochondria to Cytosol): Caspase-8 triggered rapid cytochrome c release from mitochondria. The effect was indirect.
13. CASP8 up-regulates the activity of BID by cleavage at Asp60 (GYDELQTdGNRSSHS).
  Evidence (PMID 9727492; Homo sapiens, MCF-7 cell): Caspase-8 cleaves bid at aspartic acid residue 60 (asp60) cleavage of bid by casp8 releases its potent proapoptotic activity
14. CASP8 up-regulates Apoptosis (phenotype) (indirect).
  Evidence (PMID 14585074; Homo sapiens): Downstream of caspase-8 activation, apoptosis induction takes place
15. CASP8 up-regulates the activity of CASP9 (indirect).
  Evidence (PMID 10988287; in vitro): One indirect means through which caspase-8 might regulate caspase-9 activation is through a bcl-2-regulated pathway.
16. CASP8 up-regulates the activity of CASP3 by cleavage.
  Evidence (PMID 21295084; Homo sapiens): Triggering of the DISC leads to caspase-8 activation. Active caspase-8 cleaves caspase-3 which, in type I cells, leads to cell death induction.
  Evidence (PMID 16964285; Homo sapiens, HEK-293 cell): Casp8 induces apoptosis by directly activating casp3.
  Evidence (PMID 10988287; Mus musculus, MEF cell): The temporal pattern of caspase-8 cleavage is consistent with the possibility that it may function upstream of caspase-3 during p53-dependent apoptosis.
17. CASP8 up-regulates CASP6 by cleavage.
  Evidence (PMID 9727491; Homo sapiens): Casp8 can activate downstream caspases like caspase-6, and caspase-7 by directly cleaving them.
18. CASP8 down-regulates the activity of RIPK1 by cleavage at Asp324 (RMQSLQLdCVAVPSS).
  Evidence (PMID 10521396; Homo sapiens, HEK-293 cell, MCF-7 cell, HeLa cell): These results suggested that the aspartic acid at position 324 is the cleavage site of ripk1. In this study we found that receptor-interacting protein (ripk1) is cleaved by casp8 when cells undergo tnf-induced apoptosis. The cleavage of ripk1 abolished its nf-kb inducing ability.
19. MAVS (Mitochondrial antiviral-signaling protein) up-regulates the activity of STING1 by binding.
  Evidence (PMID 24622840; Homo sapiens): MAVS also interacts with STING that locates at the ER (endoplasmic reticulum), and induces the ubiquitination and dimerization of STING. The activated STING recruits TBK1 and IRF3 and contributes to the phosphorylation of IRF3 mediated by TBK1.
20. MAVS up-regulates the activity of TBK1 by binding.
  Evidence (PMID 25636800; Homo sapiens): After ligand binding, cGAS and RIG-I signal through respective adaptor proteins STING and MAVS to recruit the kinases IKK and TBK1, which then activate the transcription factors NF-κB and interferon regulatory factor 3 (IRF3), respectively.
21. MAVS up-regulates the activity of IKBKE by binding.
  Evidence (PMID 25636800; Homo sapiens): After ligand binding, cGAS and RIG-I signal through respective adaptor proteins STING and MAVS to recruit the kinases IKK and TBK1, which then activate the transcription factors NF-κB and interferon regulatory factor 3 (IRF3), respectively.
22. MAVS up-regulates the activity of IRF3 by binding.
  Evidence (PMID 25636800; Homo sapiens): Phosphorylated MAVS and STING then bind to a positively charged surface of interferon regulatory factor 3 (IRF3) and thereby recruit IRF3 for its phosphorylation and activation by TBK1.
23. MAVS up-regulates CASP8 by relocalization.
  Evidence (PMID 16406812; Homo sapiens): Another protein suggested to play a role in caspase-8 translocation to mitochondria is the mitochondrial membrane protein cardif
24. STING1 (Stimulator of interferon genes protein) up-regulates the activity of TBK1 by binding.
  Evidence (PMID 24622840; Homo sapiens): MAVS also interacts with STING that locates at the ER (endoplasmic reticulum), and induces the ubiquitination and dimerization of STING. The activated STING recruits TBK1 and IRF3 and contributes to the phosphorylation of IRF3 mediated by TBK1.
25. LARP4B (La-related protein 4B) up-regulates the activity of PABPC1 by binding.
  Evidence (PMID 20573744; Homo sapiens): Here we show that LARP4B is a cytoplasmic protein that co-sediments with polysomes and accumulates upon stress induction in stress granules. Biochemical studies further show that the protein interacts with two key factors of the translational machinery, namely, the cytoplasmic poly(A) binding protein (PABPC1) and the receptor for activated C Kinase (RACK1). The biochemical and functional data of LARP4B presented in this study suggest a possible mode of action of LARP4B in translation. Assuming that LARP4B interacts with mRNA-associated PABPC1 and RACK1 simultaneously, it may form a bridge between the 3′ end of mRNAs and the initiating ribosome. This process would lead to mRNA circularization, possibly in an analogous way as it has been described for PABPC1 and eIF4G, the scaffold protein of the cap-binding complex.
26. LARP4B up-regulates Stress_granules (phenotype) (indirect).
  Evidence (PMID 20573744; Homo sapiens): Here we show that LARP4B is a cytoplasmic protein that co-sediments with polysomes and accumulates upon stress induction in stress granules.
27. LARP4B up-regulates Protein_synthesis (phenotype) (indirect).
  Evidence (PMID 20573744; Homo sapiens): Our data suggest LARP4B to act as a general stimulatory factor of translation, associated in poly(A)-mRNA-bound mRNP complexes. Under physiological conditions, LARP4B co-sedimented with polysomes in cellular extracts, suggesting a role in translation. In agreement with this notion, overexpression of LARP4B stimulated protein synthesis, whereas knockdown of the factor by RNA interference impaired translation of a large number of cellular mRNAs.
28. ACE2 up-regulates Receptor_mediated_ endocytosis (phenotype) (indirect).
  Evidence (PMID 18554741; Homo sapiens): Endocytosis of the Receptor-Binding Domain of SARS-CoV Spike Protein Together With Virus Receptor ACE2. Here, we demonstrate that the RBD spike protein alone can be internalized together with ACE2. We propose that after binding to ACE2, the RBD spike protein activates the ACE2 mediated cellular endocytosis signal pathway, by which SARS-CoV enters the susceptible cells.
29. ACE2 up-regulates the activity of Angiotensin-1 by cleavage at His42 (RVYIHPFhLVIHNES), Pro40 (GDRVYIHpFHLVIHN).
  Evidence (PMID 11815627; in vitro): The ACE2 hydrolytic activity is dependent on the C terminus sequence of the substrate, which is evident from the data with the angiotensin peptides. After 2 h, ACE2 hydrolyzes Ang I partially and Ang II completely, although there is no hydrolysis of angiotensin 1–9, angiotensin 1–7, and angiotensin 1–5, which possess the same N terminus.
30. ACE2 up-regulates Membrane_fusion (phenotype) (indirect).
  Evidence (PMID 32231345; Homo sapiens; doi.org/10.1101/2020.03.09.983247): Unlike SARS-CoV, live SARS-CoV-2-infected cells were found to form typical syncytium, suggesting that SARS-CoV-2 may mainly utilize the plasma membrane fusion pathway to enter and replicate inside host cells. Consistently, in the cell–cell fusion system, SARS-CoV-2 S protein could effectively mediate the formation of syncytium between the effector cell and the target cell in the absence of an exogenous proteolytic enzyme, e.g., trypsin, while SARS-CoV S protein could not. Actually, the plasma membrane fusion pathway is more efficient than the endosomal membrane fusion pathway for most viruses because the latter is more prone to activating the host cell antiviral immunity.
31. ACE2 up-regulates the quantity of Angiotensin 1-7 by cleavage.
  Evidence (PMID 32201502; Homo sapiens): At first, ACE2 has been demonstrated to induce conversion of Ang I into Ang (1–7) by means of intermediate production of Ang (1–9), a fragment with unknown function.
32. ACE2 up-regulates the activity of AGT by cleavage at Pro40 (GDRVYIHpFHLVIHN), His42 (RVYIHPFhLVIHNES).
  Evidence (PMID 11815627; in vitro): The ACE2 hydrolytic activity is dependent on the C terminus sequence of the substrate, which is evident from the data with the angiotensin peptides. After 2 h, ACE2 hydrolyzes Ang I partially and Ang II completely, although there is no hydrolysis of angiotensin 1–9, angiotensin 1–7, and angiotensin 1–5, which possess the same N terminus.
33. IFIH1 (Interferon-induced helicase C domain-containing protein 1) up-regulates the activity of MAVS by binding.
  Evidence (PMID 19052324; Homo sapiens): Initially, RIG-I and MDA5 sense dsRNA in the cytoplasm, produced as a by-product of RNA virus replication.Once one or both of these sensors are activated, they interact with a mitochondrial membrane protein called MAVS (mitochondrial antiviral) (also called IPS1, Cardif, and VISA). They signal to the mitochondrial membrane protein MAVS, which in turn activates the kinases TBK1 and IKKɛ.
34. TBK1 (Serine/threonine-protein kinase TBK1) up-regulates the activity of IRF3 by phosphorylation at Ser405 (SHPLSLTsDQYKAYL), Ser396 (NTVDLHIsNSHPLSL), Ser386 (ARVGGASsLENTVDL), Ser398 (VDLHISNsHPLSLTS), Ser402 (ISNSHPLsLTSDQYK), Ser385 (MARVGGAsSLENTVD), Thr404 (NSHPLSLtSDQYKAY).
  Evidence (PMID 18440553; in vitro): Virus-induced phosphoactivation of irf-3, thought to be mediated directly or indirectly by ikk? And/or tbk1 occurs in the c-terminal region of irf-3 at seven ser/thr residues, 385sslentvdlhisnshplslts405 (fig. 1a).Within This region, irf-3 has two phosphorylation sites: site 1 includes ser385 and ser386, whereas site 2 includes ser396, ser398, ser402, ser405, and thr404.
  Evidence (PMID 14679297; Homo sapiens, T-lymphocyte): We show that purified recombinant ikk-epsilon and tbk1 directly phosphorylate the critical serine residues in irf3 allowing its translocation into the nucleus and production of interferon type i.
  Evidence (PMID 24622840; Homo sapiens): STING recruits TBK1 and IKKε and forms the TBK1-IKKε complex via the association with TRAF3. The TBK1 complex induces the phosphorylation, dimerization, and nuclear translocation of IRF3.
35. TBK1 up-regulates the activity of STING1 by phosphorylation at Ser358 (VPSTSTMsQEPELLI).
  Evidence (PMID 18818105; Homo sapiens, HEK-293 cell): MITA was phosphorylated by TBK1, which is required for MITA-mediated activation of IRF3. Our results suggest that MITA is a critical mediator of virus-triggered IRF3 activation and IFN expression and further demonstrate the importance of certain mitochondrial proteins in innate antiviral immunity. Consistent with its inability to activate IRF-E, the mutation of S358 to alanine impaired the ability of MITA to interact with TBK1 and to enhance the interaction between TBK1 and IRF3
36. TBK1 up-regulates the activity of IKBKE by binding.
  Evidence (PMID 18353649; Homo sapiens): Whereas nemo assembles some but not all ikk complexes [12,13], recent reports provide strong experimental evidence for a role of tank [also called traf-interacting protein (i-traf)], nak-associated protein (nap1) and similar to nap1 tbk1 adaptor (sintbad) in the assembly of tbk1 and ikk-e kinase complexes that phosphorylate irf3 and irf7 and promote type i ifn gene induction
37. TBK1 up-regulates AKT (protein family) by phosphorylation at Ser473 (RPHFPQFsYSASGTA).
  Evidence (PMID 21329883; Homo sapiens): Upon mitogen stimulation, triggering of the innate immune response, re-exposure to glucose, or oncogene activation, tbk1 is recruited to the exocyst, where it activates akt. Akt is a direct tbk1 substrate that connects tbk1 to prosurvival signaling.
38. TBK1 up-regulates the activity of NfKb-p65/p50 (complex) by phosphorylation.
  Evidence (PMID 15489227; Homo sapiens): Constitutive and interleukin-1-inducible Phosphorylation of p65 NF-{kappa}B at Serine 536 Is Mediated by Multiple Protein Kinases Including I{kappa}B Kinase (IKK)-{alpha}, IKK{beta}, IKK{epsilon}, TRAF Family Member-Associated (TANK)-binding Kinase 1 (TBK1). Overexpressed ikkepsilon and tbk1 phosphorylate ser-536 in vivo and in vitro.
39. TBK1 down-regulates the activity of RIPK1 by phosphorylation at Thr189 (TAKKNGGtLYYMAPE).
  Evidence (PMID 30146158; Homo sapiens): Our data clearly indicate that TBK1 can directly phosphorylate RIPK1 at T189. TBK1 inhibits RIPK1 by direct phosphorylation.
40. TBK1 destabilizes NFKBIA by phosphorylation at Ser36 (RHDSGLDsMKDEEYE).
  Evidence (PMID 11815618; Homo sapiens): Nuclear factor-kappaB activation depends on phosphorylation and degradation of its inhibitor protein, IkapapB. TBK-1 and IKK-i phosphorylate Ser36 of IkappaBalpha.
41. TRAF6 (TNF receptor-associated factor 6) up-regulates the activity of TRAF6 by ubiquitination.
  Evidence (PMID 18758450; Homo sapiens): Here we report that the ubiquitin ligase (e3) traf6 interacts with a consensus motif present in tbetari. The tbetari-traf6 interaction is required for tgf-beta-induced autoubiquitylation of traf6 and subsequent activation of the tak1-p38/jnk pathway, which leads to apoptosis.
  Evidence (PMID 17135271; Homo sapiens, HEK-293 cell): These data establish a signaling cascade in which regulated site-specific Lys-63-linked TRAF6 auto-ubiquitination is the critical upstream mediator of IKK.
42. TRAF6 up-regulates the activity of MCL1 by ubiquitination.
  Evidence (PMID 25340740; Homo sapiens): TRAF6 likely directly ubiquitinates MCL-1 since purified TRAF6 promoted the ubiquitination of recombinant GST-MCL-1 and co-expression of Tax with TRAF6 further enhanced MCL-1 ubiquitination . Therefore, TRAF6 mediated MCL-1 stabilization appears to be a common mechanism of cell survival usurped by both viral and non viral cancers.
43. TRAF6 up-regulates TICAM1 by polyubiquitination.
  Evidence (PMID 20047764; Homo sapiens): Here, we show that the TRAF family proteins directly bind TICAM-1 and demonstrate that TRAF2 and TRAF6 bind different sites of the N-terminal TICAM-1 and accelerate its polyubiquitination. we speculate that polyubiquitination of TICAM-1 by TRAF2 and TRAF6 is required for TICAM-1 to induce IRF-3 and NF-κB activation. This is supported by the observation that polyubiquitination of TICAM-1 was required for TRAF3-binding to TICAM-1
44. TRAF6 up-regulates the activity of CSNK2A1 by binding.
  Evidence (PMID 29733298; Homo sapiens, THP-1 cell): Here, we show that somatic nuclear autoantigenic sperm protein (sNASP) binds to TRAF6 to prevent TRAF6 autoubiquitination in unstimulated macrophages. Following LPS stimulation, a complex consisting of sNASP, TRAF6, IRAK4, and casein kinase 2 (CK2) is formed. CK2 phosphorylates sNASP at serine 158, allowing sNASP to dissociate from TRAF6. Free TRAF6 is then autoubiquitinated, followed by activation of downstream signaling pathways.
45. TRAF6 up-regulates the activity of MAP3K7 by ubiquitination at Lys34 (NFEEIDYkEIEVEEV).
  Evidence (PMID 18758450; Homo sapiens): Intriguingly, TGF-beta-induced TRAF6-mediated Lys 63-linked polyubiquitylation of TAK1 Lys 34 correlates with TAK1 activation. Our data show that TGF-beta specifically activates TAK1 through interaction of TbetaRI with TRAF6, whereas activation of Smad2 is not dependent on TRAF6.
46. NfKb-p65/p50 (complex: NFKB1, RELA) increases the expression of IL6 by transcriptional regulation (indirect).
  Evidence (PMID 20219869; Homo sapiens, skeletal muscle): Once in the nucleus, NF-kB can induce the transcription of iNOS, TNF-alpha, and IL-1, which may then promote further NF-kB activation, as well as elevate the expression of other inflammatory mediators such as CCL2 and IL-6.
47. NfKb-p65/p50 (complex) increases the expression of Interferon-type-I (protein family) by transcriptional regulation (indirect).
  Evidence (PMID 20610653; Mus musculus): Type 1 IFNs are induced in a cell type-specific manner through Toll-like receptor and RIG-I-like receptor pathways, both of which activate interferon regulatory factors (IRFs) and nuclear factor _B (NF-_B) transcription factors.
48. NfKb-p65/p50 (complex) increases the expression of NLRP3 inflammasome (complex) by transcriptional regulation (indirect).
  Evidence (PMID 28531279; Homo sapiens): The activation of NLRP3 inflammasomes in macrophages requires two stimuli. The first signal, called priming, is provided by an inflammatory stimulus such as TLRs and TNF-α receptor (TNFR) that leads to NF-κB-mediated NLRP3 expression and post-translational modifications of NLRP3
49. NfKb-p65/p50 (complex) down-regulates Apoptosis (phenotype) (indirect).
  Evidence (PMID 22021368; Homo sapiens): Once genetic mutation of AML1 occurs in hematopoietic cells, aberrant activation of NF-κB signaling exerts antiapoptotic and proliferation-promoting effects via activation of BCL-XL or JUNB.
50. NfKb-p65/p50 (complex) up-regulates IL6 by transcriptional regulation (indirect).
  Evidence (PMID 20086235; Homo sapiens, macrophage): Both NF-κBs bind to a conserved DNA motif (80) that is found in numerous IL-1–responsive genes, in particular the ones encoding IκBα (81), IL-6 (82), IL-8 (18, 83,84), monocyte chemoattractant protein 1 (MCP1) (28), and cyclooxygenase 2 (COX2)
51. NfKb-p65/p50 (complex) increases the expression of TNF by transcriptional regulation (indirect).
  Evidence (PMID 20219869; Homo sapiens, skeletal muscle): Once in the nucleus, NF-kB can induce the transcription of iNOS, TNF-alpha, and IL-1, which may then promote further NF-kB activation, as well as elevate the expression of other inflammatory mediators such as CCL2 and IL-6.
52. NfKb-p65/p50 (complex) up-regulates Inflammation (phenotype) (indirect).
  Evidence (PMID 25309941): Following GSK3β activation, NF-κB is translocated from the cytoplasm to the nucleus and binds transcriptional sites with CBP leading to an increase in the transcription of pro-inflammatory cytokines (IL-1β, TNF-α, and IL-6).
  Evidence (PMID 24168260; Homo sapiens): NF-κB, which can be activated by mitogen-activated protein kinases (MAPKs) (12), is responsible for the transcription of inflammatory factors and profibrotic cytokines, which promote an inflammatory response and fibrosis
  Evidence (PMID 20457564; Homo sapiens): The nuclear factor NF-kappaB pathway has long been considered a prototypical proinflammatory signaling pathway, largely based on the role of NF-kappaB in the expression of proinflammatory genes including cytokines, chemokines, and adhesion molecules.
53. NfKb-p65/p50 (complex) up-regulates Fibrosis (phenotype) (indirect).
  Evidence (PMID 24168260; Homo sapiens): NF-κB, which can be activated by mitogen-activated protein kinases (MAPKs) (12), is responsible for the transcription of inflammatory factors and profibrotic cytokines, which promote an inflammatory response and fibrosis
54. NfKb-p65/p50 (complex) increases the expression of CCL2 by transcriptional regulation (indirect).
  Evidence (PMID 20219869; Homo sapiens, skeletal muscle): Once in the nucleus, NF-kB can induce the transcription of iNOS, TNF-alpha, and IL-1, which may then promote further NF-kB activation, as well as elevate the expression of other inflammatory mediators such as CCL2 and IL-6.
55. NfKb-p65/p50 (complex) up-regulates Immune_response (phenotype) (indirect).
  Evidence (PMID 12692549; Homo sapiens): The transcription factors interferon regulatory factor 3 (IRF3) and NF-B are required for the expression of many genes involved in the innate immune response.
56. NfKb-p65/p50 (complex) up-regulates Proliferation (phenotype) (indirect).
  Evidence (PMID 22021368; Homo sapiens): In normal hematopoiesis, AML1 suppresses NF-κB signaling and thus may contribute to inhibition of excessive proliferation of hematopoietic cells.
  Evidence (PMID 11359934; Homo sapiens): The nuclear factor-kappaB (NF-kappaB) family of transcription factors has been shown to regulate proliferation in several cell types.
57. NfKb-p65/p50 (complex) increases the expression of IL1B by transcriptional regulation (indirect).
  Evidence (PMID 20219869; Homo sapiens, skeletal muscle): Once in the nucleus, NF-kB can induce the transcription of iNOS, TNF-alpha, and IL-1, which may then promote further NF-kB activation, as well as elevate the expression of other inflammatory mediators such as CCL2 and IL-6.
58. NfKb-p65/p50 (complex) up-regulates the quantity of IL1B by transcriptional regulation.
  Evidence (PMID 8021507; Homo sapiens, U-937 cell): In these studies, we show that NF-kappa B induces transcription from the human pro-IL-1 beta (IL-1 beta) gene.
59. NfKb-p65/p50 (complex) up-regulates CCL2 by transcriptional regulation (indirect).
  Evidence (PMID 20086235; Homo sapiens, macrophage): Both NF-κBs bind to a conserved DNA motif (80) that is found in numerous IL-1–responsive genes, in particular the ones encoding IκBα (81), IL-6 (82), IL-8 (18, 83,84), monocyte chemoattractant protein 1 (MCP1) (28), and cyclooxygenase 2 (COX2)
60. IKK-complex (complex: IKBKB, CHUK, IKBKG) down-regulates IKK-complex (complex) by phosphorylation.
  Evidence (PMID 10195894; Homo sapiens): Once activated, ikkbeta autophosphorylated at a carboxyl-terminal serine cluster. Such phosphorylation decreased ikk activity and may prevent prolonged activation of the inflammatory response
61. IKK-complex (complex) up-regulates NfKb-p65/p50 (complex) by phosphorylation.
  Evidence (PMID 15489227; Homo sapiens): Chromatographic fractionation of cell extracts allowed the identification of two distinct enzymatic activities phosphorylating ser-536. Peak 1 represents an unknown kinase, whereas peak 2 contained ikkalpha, ikkbeta, ikkepsilon, and tbk1. collectively, our results provide evidence for at least five kinases that converge on ser-536 of p65 and a novel function for this phosphorylation site in the recruitment of components of the basal transcriptional machinery to the interleukin-8 promoter.
  Evidence (PMID 19609947; Homo sapiens, HEK-293 cell): Our data suggest that the stimulation of nfkb by akt is dependent on the phosphorylation of p65 at s534, mediated by ikk (ikb kinase) alfa and beta.
62. IKK-complex (complex) down-regulates NFKBIA by phosphorylation at Ser32 (LLDDRHDsGLDSMKD), Ser36 (RHDSGLDsMKDEEYE).
  Evidence (PMID 9346241; Homo sapiens): We described the purification of a 900 kda protein kinase complex, the ikb kinase (ikk), that phosphorylates ikbalfa and ikbbeta at the sites that mediate their ubiquitination and degradation
  Evidence (PMID 21232017; Homo sapiens): Tak1 become activated and then phosphorilates and activates ikk2 which in turn now phosphorylates ikba, marking it for k48-ubiquitination and proteasomal degradation
63. IKK-complex (complex) down-regulates BAD by phosphorylation.
  Evidence (PMID 23332762; Homo sapiens): Ikk phosphorylates bad at serine-26 (ser26) and primes it for inactivation.
64. IKK-complex (complex) down-regulates the activity of BAD by phosphorylation at Ser25 (AERGLGPsPAGDGPS).
  Evidence (PMID 23332762; Mus musculus, MEF cell): Ikk phosphorylates bad at serine-26 (ser26) and primes it for inactivation.
65. IKK-complex (complex) destabilizes NFKBIA by phosphorylation at Ser36 (RHDSGLDsMKDEEYE).
  Evidence (PMID 9346241; Homo sapiens, HeLa cell): We described the purification of a 900 kda protein kinase complex, the ikb kinase (ikk), that phosphorylates ikbalfa and ikbbeta at the sites that mediate their ubiquitination and degradation
66. AP1 (complex: FOS, JUN) up-regulates IL6 by transcriptional regulation (indirect).
  Evidence (PMID 20086235; Homo sapiens, macrophage): JNK phosphorylates proteins that are part of AP-1, in particular c-Jun and activating transcription factor 2 (ATF-2). With dominant-negative mutants, antisense RNA, inhibitors, and genetic ablation, it has been shown that JNK and c-Jun play a major role in IL-1–induced expression of genes encoding IL-6 and IL-8 and other IL-1–responsive genes
67. AP1 (complex) up-regulates the activity of Immune_response (phenotype) (indirect).
  Evidence (PMID 31340499; Homo sapiens): AP-1 Transcription Factors as Regulators of Immune Responses in Cancer
  Evidence (PMID 21561061; Homo sapiens): AP-1 regulates transcription of many genes involved in viralpathogenesis, including pro-inflammatory and antiviral cytokineslike IL-6,33IL-8,34RANTES,35MCP-1,19interferons,9etc., thatare characteristic of an infection. SARS pathology is the result ofan exacerbated pro-inflammatory immune response by cytokinesin the lungs of patients and in infected animal models.
68. AP1 (complex) up-regulates the activity of CCL2 by transcriptional regulation.
  Evidence (PMID 21561061; Homo sapiens): 3b Potentiates AP-1-Dependent MCP-1 Promoter Activity
69. AP1 (complex) up-regulates Proliferation (phenotype) (indirect).
  Evidence (PMID 9878062; Homo sapiens): AP‐1 proteins, including c‐Fos and c‐Jun, are prominent nuclear targets of growth factor induced signaling, making AP‐1 a candidate nuclear effector of growth factor induced proliferation.
70. PI3K (complex: PIK3R1, PIK3CA) up-regulates the activity of AKT (protein family) (indirect).
  Evidence (PMID 19573809; Homo sapiens, breast cancer cell): However, here we show through phosphoprotein profiling and functional genomic studies that many PIK3CA mutant cancer cell lines and human breast tumors exhibit only minimal AKT activation and a diminished reliance on AKT for anchorage-independent growth
  Evidence (PMID 12167717; Homo sapiens): PKB induction requires phosphorylation of two critical residues, threonine 308 in the activation loop and serine 473 near the carboxyl terminus. Membrane localization of PKB was found to be a primary determinant of serine 473 phosphorylation. PI3K activity was equally important for promoting phosphorylation of serine 473,
71. PI3K (complex) up-regulates the activity of AKT (protein family) by phosphorylation.
  Evidence (PMID 15526160; Homo sapiens): C-Kit promotes survival via PI3-kinase-dependent activation of Akt and phosphorylation of Bad, a pro-apoptotic molecule, at S136 in vivo.
72. PI3K (complex) up-regulates Proliferation (phenotype) (indirect).
  Evidence (PMID 19436055; Homo sapiens, monocyte, skeletal muscle): Low pM concentrations of GM-CSF mediate βc Ser585 phosphorylation, leading to 14-3-3 binding, PI-3 kinase activation, and hemopoietic cell survival, whereas at concentrations of 10 pM or more, GM-CSF mediates βc Tyr577 phosphorylation, Shc recruitment, and PI-3 kinase activation, thereby promoting both survival and proliferation.
73. PI3K (complex) down-regulates the activity of BAD by phosphorylation.
  Evidence (PMID 15526160; Homo sapiens, mast cell): C-Kit promotes survival via PI3-kinase-dependent activation of Akt and phosphorylation of Bad, a pro-apoptotic molecule, at S136 in vivo.
74. NLRP3 inflammasome (complex: CASP1, NLRP3, PYCARD) up-regulates Inflammation (phenotype) (indirect).
  Evidence (PMID 32133002; Homo sapiens): Both the NLRP3 inflammasome activation and the subsequent inflammation play significant roles in defending against viral infections. However, aberrant NLRP3 inflammasome activation or chronic inflammation can also lead to severe pathological injury. Accordingly, activation of the NLRP3 inflammasome and its associated inflammation is a double-edged sword for host to defense viral infection. Modulating the NLRP3 inflammasome activity can prove to be a promising strategy for the intervention of viral diseases.
75. NLRP3 inflammasome (complex) up-regulates the activity of Caspase 1 complex (complex) by cleavage.
  Evidence (PMID 30288079): Canonical inflammasomes form activation platforms for caspase-1. Their assembly depends on some dedicated cytosolic PRRs from the nucleotide-binding domain leucin-rich repeat (NLR) family including NLR and pyrin domain containing receptor 1 (NLRP1), NLRP3, and NLR and caspase recruitment domain containing receptor 4 (NLRC4); the AIM2-like receptors (ALR) family including absent in melanoma 2 (AIM2); or the tripartite motif (TRIM) family including pyrin.
76. IFNAR (complex: IFNAR1, IFNAR2) up-regulates the activity of PI3K (complex) by binding.
  Evidence (PMID 21631354; Homo sapiens): These results indicate that NF-κB activation by IFN via the PI3K pathway is distinct from the ISRE-driven mechanism in regulating gene expression. Activation of PI3K/AKT by IFN has also been described through the insulin receptor substrate 1 (Uddin and others 1997) and through the direct interaction of PI3K with IFNAR1, which also leads to induction of NF-κB activity
77. IFNAR (complex) increases the expression of CCL2 (indirect).
  Evidence (PMID 32283152; Mus musculus): The rapid replication of SARS-CoV in BALB/c mice induces the delayed release of IFN-α/β, which is accompanied by the influx of many pathogenic inflammatory mononuclear macrophages. The accumulated mononuclear macrophages receive activating signals through the IFN-α/β receptors on their surface and produce more monocyte chemoattractants (such as CCL2, CCL7, and CCL12), resulting in the further accumulation of mononuclear macrophages.
78. IFNAR (complex) up-regulates the activity of JAK1 by binding.
  Evidence (PMID 15120645; Homo sapiens): Despite signaling through distinct receptor complexes, type I IFNs and IFN-lambda activate similar signaling events and biological activities, consistent with their common ability to mediate an antiviral state in cells (Fig. 6). In both cases, receptor engagement leads via the activation of the Jak kinases Jak1 and Tyk2 to the activation of the IFN-stimulated gene factor 3 (ISGF3) transcription complex, composed of latent transcriptional factors of the Signal Transducers and Activators of Transcription (STAT) family, Stat1 and Stat2, and of the interferon regulatory factor (IRF) IRF9 (ISGF3g or p48).
79. IFNAR (complex) up-regulates the activity of TYK2 by binding.
  Evidence (PMID 15120645; Homo sapiens): Despite signaling through distinct receptor complexes, type I IFNs and IFN-lambda activate similar signaling events and biological activities, consistent with their common ability to mediate an antiviral state in cells (Fig. 6). In both cases, receptor engagement leads via the activation of the Jak kinases Jak1 and Tyk2 to the activation of the IFN-stimulated gene factor 3 (ISGF3) transcription complex, composed of latent transcriptional factors of the Signal Transducers and Activators of Transcription (STAT) family, Stat1 and Stat2, and of the interferon regulatory factor (IRF) IRF9 (ISGF3g or p48).
80. AP-2/clathrin vescicle (complex: 1-phosphatidyl-1D-myo-inositol 4,5-bisphosphate, CLTA, CLTB, CLTCL1, CLTC, AP-2 complex) up-regulates Receptor_mediated_ endocytosis (phenotype) (indirect).
  Evidence (PMID 17522231): These results suggest that when SARS-CoV binds ACE2 it is internalized and penetrates early endosomes in a clathrin-dependent manner  The clathrin-dependent endocytosis is initiated by the binding of adaptor protein 2 (AP2) complexes to the cytoplasmic tail of the cell-surface receptors, which recruits clathrins
81. SMAD3/SMAD4 (complex: SMAD3, SMAD4) down-regulates the activity of NfKb-p65/p50 (complex) (indirect).
  Evidence (PMID 10973958; Homo sapiens, macrophage): NF-kB-, AP-1-, and Smad3-driven promoters all require p300/CREB-binding protein for their transactivation. Previous studies have suggested that NF-kB- and AP-1-driven promoters can be inhibited by competitive recruitment of coactivators such as p300/CPB to other unrelated promoters. We hypothesized that NF-kB and AP-1 compete with Smad3 for limiting quantities of p300. This hypothesis predicts that added p300 should alleviate TGF-b1/Smad3-mediated inhibition of inflammatory genes. Conversely, increasing doses of TGF-b1/Smad3 would compete away even overexpressed p300 from NF-kB/AP- 1-driven promoters.
82. SMAD3/SMAD4 (complex) up-regulates the activity of AP1 (complex) by binding.
  Evidence (PMID 22926518; Homo sapiens): The activated TGFβ type I receptor kinase propagates the signal within the cell through phosphorylation of the receptor-regulated (R-)Smad proteins Smad2 and Smad3 at their extreme carboxyl-terminal serine residues.1, 2 The activated R-Smads then form heteromeric complexes with the common-partner (Co-)Smad, Smad4, and accumulate in the nucleus, where they can bind DNA and regulate gene expression. The Smads control gene expression in a cell type-specific manner by interacting with other proteins, such as AP-1, AP-2 and Ets transcription factors and specific co-activators and co-repressors.
  Evidence (PMID 9732876; Homo sapiens): Smad3 and smad4 also act together with c-jun and c-fos to activate transcription in response to tgf-beta, through a tgf-beta-inducible association of c-jun with smad3 and an interaction of smad3 and c-fos
83. SMAD3/SMAD4 (complex) increases the expression of BCL2L11 by transcriptional regulation (indirect).
  Evidence (PMID 17960585; Homo sapiens): Transforming growth factor-beta (TGF-beta) signaling is known to depend on the formation of Smad2/3-Smad4 transcription regulatory complexes. Functional analysis revealed that Smad3 and Smad4 were the predominant mediators of TGF-beta-induced apoptosis in Hep3B cells. We provide evidence that up-regulation of Bcl-2-interacting mediator of cell death (Bim), under the transcriptional control of Smad3-Smad4 signaling, is crucial to TGF-beta-induced apoptosis in Hep3B cells.
84. SMAD3/SMAD4 (complex) up-regulates Fibrosis (phenotype) (indirect).
  Evidence (PMID 24877152; Homo sapiens): Conversely, a reduced amount of IGF-1R diminished the levels of P-AKT, allowing dissociation and nuclear translocation of Smad3 and enhancement of the TGFβ1 signaling pathway and fibrosis
  Evidence (PMID 30017632; Homo sapiens): Smad4 interacted withSmad2/3 and participated in the transcription of downstream pro-fi-brotic target genes
85. SMAD3/SMAD4 (complex) up-regulates the activity of ATF2 by binding.
  Evidence (PMID 10085140; Homo sapiens): Here we report that the transcription factor atf-2 (also called cre-bp1) is bound by a hetero-oligomer of smad3 and smad4 upon tgf-beta stimulation. Both of these actions are shown to be responsible for the synergistic stimulation of ATF-2 trans-activating capacity.
86. SMAD3/SMAD4 (complex) increases the expression of SERPINE1 by transcriptional regulation (indirect).
  Evidence (PMID 9606191; Homo sapiens): Here we report the identification of smad3/smad4 binding sequences, termed caga boxes, within the promoter of the human pai-1 gene.
87. ERK1/2 (protein family: MAPK3, MAPK1) down-regulates CASP8 by phosphorylation at Ser387 (YLEMDLSsPQTRYIP).
  Evidence (PMID 24342355; Homo sapiens, breast): We demonstrate that perk 1/2 can phosphorylate pro-caspase-8 at s387 by knocking-down the endogenous pro-caspase-8 using rnai and replacing it with its non-phosphorylatable counterpart (s387a), a significant increase in caspase-8 activity
88. ERK1/2 (protein family) up-regulates AP1 (complex) by phosphorylation at Thr331 (CTPVVTCtPSCTAYT), Ser374 (PSSDSLSsPTLLAL), Thr232 (GGLPEVAtPESEEAF), Thr325 (TELEPLCtPVVTCTP).
  Evidence (PMID 12972619; Homo sapiens): In a previous study we have observed that exposure of nih 3t3 cells to pdgf or serum leads to c-fos phosphorylation by erk on specific residues, thr232, thr325, thr331, and ser374, within the cooh-terminal c-fos tad we have recently shown that erk phosphorylates multiple residues within the carboxylterminal transactivation domain (tad) of c-fos, thus resulting in its increased transcriptional activity.
  Evidence (PMID 7816602; Homo sapiens): Phosphorylation of the c-fos and c-jun hob1 motif stimulates its activation capacity here we show that the hob1-containing activation domain of c-fos is stimulated by ha-ras in vivo and phosphorylated by a map kinase family member in vitro and that mutating t232 to ala abolishes both functions.
89. ERK1/2 (protein family) down-regulates the activity of CASP9 by phosphorylation.
  Evidence (PMID 12792650; Homo sapiens; inferred from 70% family members): Inhibition of caspase-9 through phosphorylation at thr 125 by erk mapk
90. ERK1/2 (protein family) down-regulates SMAD3 by phosphorylation.
  Evidence (PMID 10197981; Homo sapiens, lung, breast; inferred from 70% family members): These results suggest that oncogenic ras, acting through mek1 and erk kinases, induces the phosphorylation of smad2 and smad3.
91. ERK1/2 (protein family) destabilizes BCL2L11 by phosphorylation.
  Evidence (PMID 15486195; Homo sapiens; inferred from 70% family members): In vitro, bimel was phosphorylated by extracellular signal-regulated kinase on ser(69), which resides in the bimel-specific insert region. Using phosphospecific antibody against this site, we show that this residue is actually phosphorylated in cells. We also show that phosphorylation of ser(69) promotes ubiquitination of bimel. We conclude that mek inhibitors sensitize mda-mb231 and hbc4 cells to anoikis by blocking phosphorylation and hence degradation of bimel
92. ERK1/2 (protein family) down-regulates EGFR by phosphorylation at Thr693 (RELVEPLtPSGEAPN).
  Evidence (PMID 10816576; Homo sapiens): It is likely that the map2 and ert kinases account for the phosphorylation of the egf receptor at thr669 (egf receptor (krel veplt669psgeapnqallr)) observed in cultured cells.Phosphorylation at ser-695 is partial and occurs only if thr-693 is phosphorylated. Phosphorylation at thr-678 and thr-693 by prkd1 inhibits egf-induced mapk8/jnk1 activation.
93. ERK1/2 (protein family) up-regulates EP300 by phosphorylation at Ser2366 (MEQGHFAsPDQNSML), Ser2279 (PVQPNPMsPQQHMLP), Ser2315 (RSPQPVPsPRPQSQP).
  Evidence (PMID 17623675; Homo sapiens): Serine residues (ser-2279, ser-2315, and ser-2366) on the c terminus of p300 were the major signaling targets of egf. Furthermore, the c-terminal serine phosphorylation of p300 stimulated its histone acetyltransferase activity these results also constituted the first report identifying the unique p300 phosphorylation sites induced by erk2 in vivo.
  Evidence (PMID 17623675; Homo sapiens): Erk2-mediated c-terminal serine phosphorylation of p300 (ser-2279, ser-2315, and ser-2366) is vital to the regulation of epidermal growth factor-induced keratin 16 gene expression.
94. ERK1/2 (protein family) up-regulates CSNK2A1 by phosphorylation at Ser362 (ISSVPTPsPLGPLAG), Thr360 (SGISSVPtPSPLGPL).
  Evidence (PMID 19941816; Homo sapiens, glioblastoma cell): Erk2, which is activated by egfr signaling, directly binds to ck2alpha via the erk2 docking groove and phosphorylates ck2alpha primarily at t360/s362, subsequently enhancing ck2alpha activity
95. ERK1/2 (protein family) down-regulates the activity of SOS1 by phosphorylation at Ser1197 (KAYSPRYsISDRTSI), Ser1132 (TLPHGPRsASVSSIS), Ser1167 (ESAPAESsPSKIMSK).
  Evidence (PMID 20724475; Homo sapiens, lung, breast): ERK activation was sufficient for the SOS1 phosphorylation and resulting inhibition of EGF-induced Ras activation. This result also showed that SOS1 could be phosphorylated by ERK in the absence of association with EGFR at the plasma membrane, which is a phosphotyrosine-dependent process.
  Evidence (PMID 8816480; Chlorocebus aethiops, COS cell): In this report, we describe the identification of five map kinase sites (s-1137, s-1167, s-1178, s-1193, and s-1197) on hsos1Replacing the MAP kinase phosphorylation sites with alanine residues results in an increase in the binding affinity of Grb2 to hSos1
96. ERK1/2 (protein family) up-regulates PARP1 by phosphorylation at Thr373 (AATPPPStASAPAAV), Ser372 (VAATPPPsTASAPAA).
  Evidence (PMID 16627622; Homo sapiens, neuron, brain): Parp1 phosphorylation by erk1/2 is required for maximal parp-1 activation after dna damage. S372a and t373a mutations impaired parp-1 activation.
97. ERK1/2 (protein family) up-regulates MCL1 by phosphorylation.
  Evidence (PMID 18676833; Homo sapiens, breast cancer cell; inferred from 70% family members): We then showed that erk could phosphorylate mcl-1 at two consensus residues, thr 92 and 163, which is required for the association of mcl-1 and pin1, resulting in stabilization of mcl-1.
98. ERK1/2 (protein family) down-regulates the activity of BAD by phosphorylation.
  Evidence (PMID 8929531; in vitro): The rapid phosphorylation of bad following il-3 connects a proximal survival signal with the bcl-2 family, modulating this checkpoint for apoptosis.phosphorylatedBAD is bound to 14-3-3 within the cytosol, while only nonphosphorylated BAD is heterodimerized with membrane-bound BCL-XL.
99. ERK1/2 (protein family) down-regulates the activity of MEK1/2 (protein family) by phosphorylation.
  Evidence (PMID 10567369; Homo sapiens, HEK-293 cell): An ERK2-binding site at the N terminus of MEK1 was reported to mediate their stable association. We examined the importance of this binding site in the feedback phosphorylation of mek1 on thr(292) and thr(386) by erk2
  Evidence (PMID 14993270; Chlorocebus aethiops, COS cell): We propose that activation of erk during adhesion creates a feedback system in which erk phosphorylates mek1 on t292, and this in turn blocks additional s298 phosphorylation in response to integrin signaling.

Genes: 3a, 3b, 6, 7a, 7b, 8a, 8b, 9b, ACE, ACE2, AGT, AGTR1, AGTR2, AKT1, AKT2, AKT3, AP2A2, AP2B1, AP2M1, AP2S1, APAF1, ATF2, ATF4, ATF6, BAD, BAX, BCL2, BCL2L1, BCL2L11, BID, CASP1, CASP3, CASP6, CASP8, CASP9, CCL2, CHUK, CLTA, CLTB, CLTC, CLTCL1, CREB1, CSNK2A1, CTSB, CTSL, CYCS, DDIT3, DDX1, DDX21, E, EGF, EGFR, EIF2AK2, EIF2AK3, EIF2S1, EIF4E, EIF4EBP1, EP300, ERN1, FADD, FAS, FASLG, FLNA, FOS, G3BP1, G3BP2, GRB2, HSPA5, IFIH1, IFITM1, IFITM2, IFITM3, IFITM5, IFNA1, IFNA10, IFNA14, IFNA16, IFNA17, IFNA2, IFNA21, IFNA4, IFNA5, IFNA6, IFNA7, IFNA8, IFNAR1, IFNAR2, IFNB1, IFNK, IFNW1, IKBKB, IKBKE, IKBKG, IL18, IL1B, IL6, IRF3, IRF9, JAK1, JUN, KRAS, LARP4B, M, MAP2K1, MAP2K2, MAP2K3, MAP2K4, MAP2K6, MAP2K7, MAP3K1, MAP3K7, MAPK1, MAPK10, MAPK11, MAPK12, MAPK13, MAPK14, MAPK3, MAPK8, MAPK9, MAS1, MAVS, MCL1, MYD88, N, NFKB1, NFKBIA, NLRP3, ORF4b, PABPC1, PARP1, PI4KB, PIK3CA, PIK3R1, PPP1CC, PPP1R15A, PPP2CA, PRKACA, PYCARD, RACK1, RAF1, RELA, REN, RIGI, RIPK1, S, SACM1L, SDCBP, SERPINE1, SMAD3, SMAD4, SMAD7, SOS1, STAT1, STAT2, STING1, TBK1, TGFB1, TGFB2, TGFB3, TGFBR1, TGFBR2, TICAM1, TLR1, TLR10, TLR2, TLR3, TLR4, TLR5, TLR6, TLR7, TLR8, TLR9, TMPRSS2, TNF, TNFRSF1A, TRADD, TRAF3, TRAF6, TYK2, XBP1, rep